Succinic Acid
Oncomelania hupensis, Comparative Toxicogenomics Database, MeSH D019802

Effects on cell and tissue processes:
- [Niclosamide analog results in increased metabolic process] which results in increased abundance of Succinic Acid, in Tissues (PMID 32533936)
